Caption: Model for methionine recycling pathways in K. aerogenes. The formal cysteine-biosynthetic pathway is shown in green, with genes identified in Klebsiella noted. Similarly, the methionine-biosynthetic pathway is shown in blue. The inferred pathway of homocysteine recycling via the transsulfurylation pathway is shown in red, and a possible pathway for methionine recycling via methanethiol is shown in magenta; both these pathways await rigorous biochemical confirmation. Regulatory interactions inferred from studies of E. coli and S. enterica are shown in gray, and regulatory interactions inferred from this work are shown in yellow. Ellipses, regulatory proteins. Arrows with open heads direct compounds serving as effectors to their cognate proteins. Dotted lines, proteins, steps, and interactions without experimental evidence for Klebsiella. SAM, S-adenosylmethionine; SAH, S-adenosylhomocysteine; CoA, coenzyme A.
Paper: Methionine-to-Cysteine Recycling in Klebsiella aerogenes. Thomas A. Seiflein, et al. J Bacteriol. 2001 Jan;183(1):336-346. PMC94883, FIG. 9
Pathway figure: Model for methionine recycling pathways in K
